ethyl 2-amino-6-bromo-4-(1-cyano-2-ethoxy-2-oxoethyl)-4H-chromene-3-carboxylate
Rattus norvegicus, Comparative Toxicogenomics Database, MeSH C456800

Ethyl 2-amino-6-bromo-4-(1-cyano-2-ethoxy-2-oxoethyl)-4H-chromene-3-carboxylate results in increased activity of protein:
- Casp3, Casp9 (PMID 15953346)

Ethyl 2-amino-6-bromo-4-(1-cyano-2-ethoxy-2-oxoethyl)-4H-chromene-3-carboxylate affects the localization of protein:
- Cycs (PMID 15953346)

Interactions in context:
- ethyl 2-amino-6-bromo-4-(1-cyano-2-ethoxy-2-oxoethyl)-4H-chromene-3-carboxylate inhibits the reaction [Cocaine results in increased phosphorylation of BCL2 protein] (PMID 19879923)
- ethyl 2-amino-6-bromo-4-(1-cyano-2-ethoxy-2-oxoethyl)-4H-chromene-3-carboxylate affects the folding of and results in increased activity of CYCS protein (PMID 15953346)

Effects on cell and tissue processes:
- ethyl 2-amino-6-bromo-4-(1-cyano-2-ethoxy-2-oxoethyl)-4H-chromene-3-carboxylate inhibits the reaction [Isoflurane inhibits the reaction [Oxygen deficiency results in increased apoptotic process]], in Myocytes, Cardiac (PMID 16249675)
- ethyl 2-amino-6-bromo-4-(1-cyano-2-ethoxy-2-oxoethyl)-4H-chromene-3-carboxylate inhibits the reaction [Cocaine results in increased locomotory behavior] (PMID 19879923)
